# Cubn
Organism: Mus musculus
Protein name: Cubilin

Receptors in cell-cell communication lists:
Lrp2 (Low-density lipoprotein receptor-related protein 2): listed by Baccin 2020, Cain 2020, CellTalkDB, LIANA mouse consensus, Skelly 2018; membrane ligand; curators' verdict: not expressed; PMID 11994745, 11595644